MNXR200372: reaction in the MetaNetX namespace

Reaction: an L-aspartyl-[tRNAasp] (MNXM167414) + AMP (MNXM728294) = (L-aspartyl)adenylate (MNXM59321) + tRNAasp (MNXM90752)
Not balanced or not checked.
Compounds:
- an L-aspartyl-[tRNAasp] (MNXM167414; metacycM:Charged-ASP-tRNAs), C32H39N12O24P3*, charge -3, SMILES [*]OP(=O)([O-])OC[C@H]1O[C@@H](N2C=CC(N)=NC2=O)[C@H](O)[C@@H]1OP(=O)([O-])OC[C@H]1O[C@@H](N2C=CC(N)=NC2=O)[C@H](O)[C@@H]1OP(=O)([O-])OC[C@H]1O[C@@H](N2C=NC3=C(N)N=CN=C32)[C@H](OC(=O)[C@@H]([NH3+])CC(=O)[O-])[C@@H]1O
- AMP (MNXM728294; chebi:456215), C10H12N5O7P, charge -2, SMILES NC1=NC=NC2=C1N=CN2[C@@H]1O[C@H](COP(=O)([O-])[O-])[C@@H](O)[C@H]1O
- (L-aspartyl)adenylate (MNXM59321; metacycM:CPD0-915), C14H18N6O10P, charge -1, SMILES NC1=NC=NC2=C1N=CN2[C@@H]1O[C@H](COP(=O)([O-])OC(=O)[C@@H]([NH3+])CC(=O)[O-])[C@@H](O)[C@H]1O
- tRNAasp (MNXM90752; metacycM:ASP-tRNAs), C28H34N11O21P3*, charge -3, SMILES [*]OP(=O)([O-])OC[C@H]1O[C@@H](N2C=CC(N)=NC2=O)[C@H](O)[C@@H]1OP(=O)([O-])OC[C@H]1O[C@@H](N2C=CC(N)=NC2=O)[C@H](O)[C@@H]1OP(=O)([O-])OC[C@H]1O[C@@H](N2C=NC3=C(N)N=CN=C32)[C@H](O)[C@@H]1O

The same reaction in each source database:
- MetaCyc RXN-23901: (L-aspartyl)adenylate + tRNAasp => an L-aspartyl-[tRNAasp] + AMP + H+
